Enzyme class EC 1.1.5.-: Oxidoreductases > Acting on the CH-OH group of donors > With a quinone or similar compound as acceptor

Members:

- EC 1.1.5.1: Deleted entry
- EC 1.1.5.2: quinoprotein glucose dehydrogenase (PQQ, quinone). a ubiquinone + D-glucose = D-glucono-1,5-lactone + a ubiquinol
- EC 1.1.5.3: glycerol-3-phosphate dehydrogenase. a quinone + sn-glycerol 3-phosphate = dihydroxyacetone phosphate + a quinol
- EC 1.1.5.4: malate dehydrogenase (quinone). (S)-malate + a quinone = a quinol + oxaloacetate
- EC 1.1.5.5: alcohol dehydrogenase (quinone). ethanol + a ubiquinone = a ubiquinol + acetaldehyde
- EC 1.1.5.6: Transferred entry: 1.17.5.3 (formate dehydrogenase-N)
- EC 1.1.5.7: cyclic alcohol dehydrogenase (quinone). a cyclic alcohol + a quinone = a cyclic ketone + a quinol
- EC 1.1.5.8: quinate/shikimate dehydrogenase (quinone). L-quinate + a quinone = 3-dehydroquinate + a quinol
- EC 1.1.5.9: glucose 1-dehydrogenase (FAD, quinone). a quinone + D-glucose = D-glucono-1,5-lactone + a quinol
- EC 1.1.5.10: D-2-hydroxyacid dehydrogenase (quinone). a (2R)-2-hydroxycarboxylate + a quinone = a 2-oxocarboxylate + a quinol
- EC 1.1.5.11: 1-butanol dehydrogenase (quinone). butan-1-ol + a quinone = butanal + a quinol
- EC 1.1.5.12: D-lactate dehydrogenase (quinone). (R)-lactate + a quinone = a quinol + pyruvate
- EC 1.1.5.13: (S)-2-hydroxyglutarate dehydrogenase. (S)-2-hydroxyglutarate + a quinone = a quinol + 2-oxoglutarate
- EC 1.1.5.14: fructose 5-dehydrogenase. keto-D-fructose + a ubiquinone = 5-dehydro-D-fructose + a ubiquinol
- EC 1.1.5.n1: quinoprotein inositol dehydrogenase. pyrroloquinoline quinone + myo-inositol = pyrroloquinoline quinol + scyllo-inosose + H(+)
